TAB3 (TGF-beta activated kinase 1 (MAP3K7) binding protein 3)
Homo sapiens, CollecTRI2

Regulator class: candidate transcription cofactor
Content: signed links from curated resources and from text mining of abstracts (ExTRI2); counts in brackets are statements of an increase or a decrease

Activated targets (6):
- IL6 (interleukin 6): ExTRI2; PMID 30760523
- MAP3K7 (mitogen-activated protein kinase kinase kinase 7): ExTRI2 (3 up, 0 down); PMID 19955178, 15327770, 14633987, 14670075
- MAPK1 (mitogen-activated protein kinase 1): ExTRI2; PMID 23509369
- MAPK14 (mitogen-activated protein kinase 14): ExTRI2 (2 up, 0 down); PMID 30760523
- PIM1 (Pim-1 proto-oncogene, serine/threonine kinase): ExTRI2 (3 up, 0 down); PMID 32229191
- SQSTM1 (sequestosome 1): ExTRI2 (2 up, 0 down); PMID 21976705

Repressed targets (2):
- CTNNB1 (catenin beta 1): ExTRI2; PMID 20300119
- NFATC1 (nuclear factor of activated T cells 1): ExTRI2; PMID 36911207

Targets with no sign in the literature, given a positive sign by the database's default rules (1):
- NR0B1 (nuclear receptor subfamily 0 group B member 1): ExTRI2; PMID 36613932
